Alcohol use disorder (AUD)-associated miRNA–mRNA regulatory networks in the amygdala (AMY), the caudate nucleus (CN), the cerebellum (CRB), and the hippocampus (HIP) of AUD subjects (the Set 1 sample)
Exploration of alcohol use disorder-associated brain miRNA–mRNA regulatory networks. Yolpanhchana Lim, et al. Transl Psychiatry. 2021;11:504. PMC8487426, F4

CP: Canonical pathways potentially regulated by differentially expressed [absolute fold-change (FC) > 1.3 & P < 0.05] and negatively correlated miRNA–mRNA pairs identified in each brain region were defined using the Ingenuity Pathway Analysis (IPA) miRNA Target Filter function. miRNAs and mRNAs in red symbols: upregulated in AUD patients; miRNAs and mRNAs in green symbols: downregulated in AUD patients.

Candidate Homo sapiens genes, from OCR of the figure and alias matching: MIR4328, ADAMTS18, THBS1, SYT9, HMOX1, CP, MIR4794, MIR7977, MIR4705, INA
